Type: synthetic organic

Targets:
1. mitogen-activated protein kinase 11 [MAPK11] (inhibitor, inhibition; pIC50 8.1; human; PMID 22014550)
2. mitogen-activated protein kinase 12 [MAPK12] (inhibitor, inhibition; pIC50 7.5; human; PMID 22014550)
3. mitogen-activated protein kinase 13 [MAPK13] (inhibitor, inhibition; pIC50 6.5; human; PMID 22014550)
4. mitogen-activated protein kinase 14 [MAPK14] (inhibitor, inhibition; pKd 9.4; human; PMID 22037378)
5. mitogen-activated protein kinase 14 [MAPK14] (inhibitor, inhibition; pIC50 7.7; human; PMID 22014550)

Ligand: doramapimod